Possible Homo sapiens genes, matched automatically to the figure's text: CER1, ATF4, MTOR, ATG13, ATG101, ULK1, CXCR4, SIRT1, ATG7, ATG5, BNIP3

Caption: Illustration shows that leukemic cells design mechanisms against a variety of therapies and ultimately achieve chemotherapy-resistance through autophagy: 1—Chemotherapy increases reactive oxygen species (ROS) and induces autophagy through HIF/ BNIP3/BCL-2 signaling pathway. 2—Binding of SDF-1α as a drug to CXCR-4 activates SIRT-1 and SIRT-1 by deacetylation of ATG7, ATG5, LC3 induces autophagy. 3—Ara-C modulates AKT and ERK signaling pathways and induces mTOR-dependent autophagy. 4—By activating ATF4, it directly induces autophagy and inhibits mitophagy by inhibiting CerS1. 5—S1P production as a result of increased ceramidase acid in AML cells activates NF-κB and increases P-gp expression as a channel that causes drug efflux
Paper: Potential role of autophagy induced by FLT3-ITD and acid ceramidase in acute myeloid leukemia chemo-resistance: new insights. Hamidreza Zalpoor, et al. Cell Commun Signal. 2022;20:172. PMC9620650, F2
Pathway figure: Role of autophagy induced by FLT3-ITD and acid ceramidase in acute myeloid leukemia chemo-resistance: new insights
